Pathway figure: Src family kinase (SFK) signaling initiated by the activated growth hormone receptor (GHR)
Paper: The Growth Hormone Receptor: Mechanism of Receptor Activation, Cell Signaling, and Physiological Aspects. Farhad Dehkhoda, et al. Front Endocrinol (Lausanne). 2018;9:35. PMC5816795, F4
Possible Homo sapiens genes, matched automatically to the figure's text: MAPK9, MAPK8, MAPK1, MAP2K2, MAPK10, MAPK3, MAP2K1, PLCG2, NRAS, PLCG1, HRAS, LRPAP1, KRAS

Caption: The Src family kinase (SFK) signaling initiated by the activated growth hormone receptor (GHR). SFKs are activated by GH binding to GHR. This signaling pathway activates ERK1/2 that regulates cytosolic targets and gene transcription.
